MNXR202648: reaction in the MetaNetX namespace

Reaction: (2S)-2-hydroxybutanenitrile = hydrogen cyanide + propanal
Mass and charge balanced.
Compounds:
- (2S)-2-hydroxybutanenitrile (MNXM1379837; chebi:197352), C4H7NO, charge 0, SMILES CC[C@H](O)C#N
- hydrogen cyanide (MNXM727657; chebi:18407), CHN, charge 0, SMILES [H]C#N
- propanal (MNXM821; chebi:17153), C3H6O, charge 0, SMILES CCC=O

The same reaction in each source database:
- Rhea 77395: propanal + hydrogen cyanide = (2S)-2-hydroxybutanenitrile
